4-(5-benzo(1,3)dioxol-5-yl-4-pyridin-2-yl-1H-imidazol-2-yl)benzamide (part 47 of 119)
Homo sapiens, Comparative Toxicogenomics Database, MeSH C459179

- [NOG protein co-treated with trichostatin A co-treated with dorsomorphin co-treated with 4-(5-benzo(1,3)dioxol-5-yl-4-pyridin-2-yl-1H-imidazol-2-yl)benzamide] results in decreased expression of GNAI2 mRNA (PMID 27188386)
- [NOG protein co-treated with methylmercuric chloride co-treated with dorsomorphin co-treated with 4-(5-benzo(1,3)dioxol-5-yl-4-pyridin-2-yl-1H-imidazol-2-yl)benzamide] results in increased expression of GNAL mRNA (PMID 27188386)
- [NOG protein co-treated with Phenylmercuric Acetate co-treated with dorsomorphin co-treated with 4-(5-benzo(1,3)dioxol-5-yl-4-pyridin-2-yl-1H-imidazol-2-yl)benzamide] results in decreased expression of GNAO1 mRNA (PMID 27188386)
- [NOG protein co-treated with entinostat co-treated with dorsomorphin co-treated with 4-(5-benzo(1,3)dioxol-5-yl-4-pyridin-2-yl-1H-imidazol-2-yl)benzamide] results in increased expression of GNAS mRNA (PMID 27188386)
- [NOG protein co-treated with Panobinostat co-treated with dorsomorphin co-treated with 4-(5-benzo(1,3)dioxol-5-yl-4-pyridin-2-yl-1H-imidazol-2-yl)benzamide] results in increased expression of GNAS mRNA (PMID 27188386)
- [NOG protein co-treated with Phenylmercuric Acetate co-treated with dorsomorphin co-treated with 4-(5-benzo(1,3)dioxol-5-yl-4-pyridin-2-yl-1H-imidazol-2-yl)benzamide] results in increased expression of GNAS mRNA (PMID 27188386)
- [NOG protein co-treated with trichostatin A co-treated with dorsomorphin co-treated with 4-(5-benzo(1,3)dioxol-5-yl-4-pyridin-2-yl-1H-imidazol-2-yl)benzamide] results in increased expression of GNAS mRNA (PMID 27188386)
- [NOG protein co-treated with Valproic Acid co-treated with dorsomorphin co-treated with 4-(5-benzo(1,3)dioxol-5-yl-4-pyridin-2-yl-1H-imidazol-2-yl)benzamide] results in increased expression of GNAS mRNA (PMID 27188386)
- [NOG protein co-treated with mercuric bromide co-treated with dorsomorphin co-treated with 4-(5-benzo(1,3)dioxol-5-yl-4-pyridin-2-yl-1H-imidazol-2-yl)benzamide] results in decreased expression of GNAS-AS1 mRNA (PMID 27188386)
- [NOG protein co-treated with p-Chloromercuribenzoic Acid co-treated with dorsomorphin co-treated with 4-(5-benzo(1,3)dioxol-5-yl-4-pyridin-2-yl-1H-imidazol-2-yl)benzamide] results in decreased expression of GNAS-AS1 mRNA (PMID 27188386)
- [NOG protein co-treated with Phenylmercuric Acetate co-treated with dorsomorphin co-treated with 4-(5-benzo(1,3)dioxol-5-yl-4-pyridin-2-yl-1H-imidazol-2-yl)benzamide] results in decreased expression of GNAS-AS1 mRNA (PMID 27188386)
- [NOG protein co-treated with Valproic Acid co-treated with dorsomorphin co-treated with 4-(5-benzo(1,3)dioxol-5-yl-4-pyridin-2-yl-1H-imidazol-2-yl)benzamide] results in decreased expression of GNAS-AS1 mRNA (PMID 27188386)
- [NOG protein co-treated with Phenylmercuric Acetate co-treated with dorsomorphin co-treated with 4-(5-benzo(1,3)dioxol-5-yl-4-pyridin-2-yl-1H-imidazol-2-yl)benzamide] results in decreased expression of GNAZ mRNA (PMID 27188386)
- [NOG protein co-treated with trichostatin A co-treated with dorsomorphin co-treated with 4-(5-benzo(1,3)dioxol-5-yl-4-pyridin-2-yl-1H-imidazol-2-yl)benzamide] results in decreased expression of GNB5 mRNA (PMID 27188386)
- [NOG protein co-treated with mercuric bromide co-treated with dorsomorphin co-treated with 4-(5-benzo(1,3)dioxol-5-yl-4-pyridin-2-yl-1H-imidazol-2-yl)benzamide] results in decreased expression of GNE mRNA (PMID 27188386)
- [NOG protein co-treated with Phenylmercuric Acetate co-treated with dorsomorphin co-treated with 4-(5-benzo(1,3)dioxol-5-yl-4-pyridin-2-yl-1H-imidazol-2-yl)benzamide] results in decreased expression of GNE mRNA (PMID 27188386)
- [NOG protein co-treated with trichostatin A co-treated with dorsomorphin co-treated with 4-(5-benzo(1,3)dioxol-5-yl-4-pyridin-2-yl-1H-imidazol-2-yl)benzamide] results in decreased expression of GNG10 mRNA (PMID 27188386)
- [NOG protein co-treated with Panobinostat co-treated with dorsomorphin co-treated with 4-(5-benzo(1,3)dioxol-5-yl-4-pyridin-2-yl-1H-imidazol-2-yl)benzamide] results in increased expression of GNG11 mRNA (PMID 27188386)
- [NOG protein co-treated with Phenylmercuric Acetate co-treated with dorsomorphin co-treated with 4-(5-benzo(1,3)dioxol-5-yl-4-pyridin-2-yl-1H-imidazol-2-yl)benzamide] results in increased expression of GNG11 mRNA (PMID 27188386)
- [NOG protein co-treated with trichostatin A co-treated with dorsomorphin co-treated with 4-(5-benzo(1,3)dioxol-5-yl-4-pyridin-2-yl-1H-imidazol-2-yl)benzamide] results in increased expression of GNG11 mRNA (PMID 27188386)
- [NOG protein co-treated with Valproic Acid co-treated with dorsomorphin co-treated with 4-(5-benzo(1,3)dioxol-5-yl-4-pyridin-2-yl-1H-imidazol-2-yl)benzamide] results in increased expression of GNG11 mRNA (PMID 27188386)
- [NOG protein co-treated with Vorinostat co-treated with dorsomorphin co-treated with 4-(5-benzo(1,3)dioxol-5-yl-4-pyridin-2-yl-1H-imidazol-2-yl)benzamide] results in increased expression of GNG11 mRNA (PMID 27188386)
- [NOG protein co-treated with trichostatin A co-treated with dorsomorphin co-treated with 4-(5-benzo(1,3)dioxol-5-yl-4-pyridin-2-yl-1H-imidazol-2-yl)benzamide] results in decreased expression of GNG12 mRNA (PMID 27188386)
- [NOG protein co-treated with entinostat co-treated with dorsomorphin co-treated with 4-(5-benzo(1,3)dioxol-5-yl-4-pyridin-2-yl-1H-imidazol-2-yl)benzamide] results in decreased expression of GNG2 mRNA (PMID 27188386)
- [NOG protein co-treated with Phenylmercuric Acetate co-treated with dorsomorphin co-treated with 4-(5-benzo(1,3)dioxol-5-yl-4-pyridin-2-yl-1H-imidazol-2-yl)benzamide] results in decreased expression of GNG2 mRNA (PMID 27188386)
- [NOG protein co-treated with methylmercuric chloride co-treated with dorsomorphin co-treated with 4-(5-benzo(1,3)dioxol-5-yl-4-pyridin-2-yl-1H-imidazol-2-yl)benzamide] results in increased expression of GNG4 mRNA (PMID 27188386)
- [NOG protein co-treated with Phenylmercuric Acetate co-treated with dorsomorphin co-treated with 4-(5-benzo(1,3)dioxol-5-yl-4-pyridin-2-yl-1H-imidazol-2-yl)benzamide] results in decreased expression of GNG4 mRNA (PMID 27188386)
- [NOG protein co-treated with Valproic Acid co-treated with dorsomorphin co-treated with 4-(5-benzo(1,3)dioxol-5-yl-4-pyridin-2-yl-1H-imidazol-2-yl)benzamide] results in increased expression of GNG4 mRNA (PMID 27188386)
- [NOG protein co-treated with Phenylmercuric Acetate co-treated with dorsomorphin co-treated with 4-(5-benzo(1,3)dioxol-5-yl-4-pyridin-2-yl-1H-imidazol-2-yl)benzamide] results in decreased expression of GNG7 mRNA (PMID 27188386)
- [NOG protein co-treated with mercuric bromide co-treated with dorsomorphin co-treated with 4-(5-benzo(1,3)dioxol-5-yl-4-pyridin-2-yl-1H-imidazol-2-yl)benzamide] results in decreased expression of GNG8 mRNA (PMID 27188386)
- [NOG protein co-treated with Panobinostat co-treated with dorsomorphin co-treated with 4-(5-benzo(1,3)dioxol-5-yl-4-pyridin-2-yl-1H-imidazol-2-yl)benzamide] results in decreased expression of GNG8 mRNA (PMID 27188386)
- [NOG protein co-treated with p-Chloromercuribenzoic Acid co-treated with dorsomorphin co-treated with 4-(5-benzo(1,3)dioxol-5-yl-4-pyridin-2-yl-1H-imidazol-2-yl)benzamide] results in decreased expression of GNG8 mRNA (PMID 27188386)
- [NOG protein co-treated with Phenylmercuric Acetate co-treated with dorsomorphin co-treated with 4-(5-benzo(1,3)dioxol-5-yl-4-pyridin-2-yl-1H-imidazol-2-yl)benzamide] results in decreased expression of GNG8 mRNA (PMID 27188386)
- [NOG protein co-treated with trichostatin A co-treated with dorsomorphin co-treated with 4-(5-benzo(1,3)dioxol-5-yl-4-pyridin-2-yl-1H-imidazol-2-yl)benzamide] results in increased expression of GNGT1 mRNA (PMID 27188386)
- [NOG protein co-treated with Vorinostat co-treated with dorsomorphin co-treated with 4-(5-benzo(1,3)dioxol-5-yl-4-pyridin-2-yl-1H-imidazol-2-yl)benzamide] results in increased expression of GNGT1 mRNA (PMID 27188386)
- [NOG protein co-treated with trichostatin A co-treated with dorsomorphin co-treated with 4-(5-benzo(1,3)dioxol-5-yl-4-pyridin-2-yl-1H-imidazol-2-yl)benzamide] results in increased expression of GNL3L mRNA (PMID 27188386)
- [NOG protein co-treated with Phenylmercuric Acetate co-treated with dorsomorphin co-treated with 4-(5-benzo(1,3)dioxol-5-yl-4-pyridin-2-yl-1H-imidazol-2-yl)benzamide] results in decreased expression of GNL3LP1 mRNA (PMID 27188386)
- [NOG protein co-treated with entinostat co-treated with dorsomorphin co-treated with 4-(5-benzo(1,3)dioxol-5-yl-4-pyridin-2-yl-1H-imidazol-2-yl)benzamide] results in decreased expression of GOLGA1 mRNA (PMID 27188386)
- [NOG protein co-treated with Valproic Acid co-treated with dorsomorphin co-treated with 4-(5-benzo(1,3)dioxol-5-yl-4-pyridin-2-yl-1H-imidazol-2-yl)benzamide] results in decreased expression of GOLGA1 mRNA (PMID 27188386)
- [NOG protein co-treated with trichostatin A co-treated with dorsomorphin co-treated with 4-(5-benzo(1,3)dioxol-5-yl-4-pyridin-2-yl-1H-imidazol-2-yl)benzamide] results in increased expression of GOLGA4 mRNA (PMID 27188386)
- [NOG protein co-treated with trichostatin A co-treated with dorsomorphin co-treated with 4-(5-benzo(1,3)dioxol-5-yl-4-pyridin-2-yl-1H-imidazol-2-yl)benzamide] results in decreased expression of GOLGA8A mRNA (PMID 27188386)
- [NOG protein co-treated with entinostat co-treated with dorsomorphin co-treated with 4-(5-benzo(1,3)dioxol-5-yl-4-pyridin-2-yl-1H-imidazol-2-yl)benzamide] results in increased expression of GOLGA8H mRNA (PMID 27188386)
- [NOG protein co-treated with p-Chloromercuribenzoic Acid co-treated with dorsomorphin co-treated with 4-(5-benzo(1,3)dioxol-5-yl-4-pyridin-2-yl-1H-imidazol-2-yl)benzamide] results in increased expression of GOLGA8H mRNA (PMID 27188386)
- [NOG protein co-treated with Valproic Acid co-treated with dorsomorphin co-treated with 4-(5-benzo(1,3)dioxol-5-yl-4-pyridin-2-yl-1H-imidazol-2-yl)benzamide] results in decreased expression of GOSR2 mRNA (PMID 27188386)
- [NOG protein co-treated with Phenylmercuric Acetate co-treated with dorsomorphin co-treated with 4-(5-benzo(1,3)dioxol-5-yl-4-pyridin-2-yl-1H-imidazol-2-yl)benzamide] results in decreased expression of GPALPP1 mRNA (PMID 27188386)
- [NOG protein co-treated with Valproic Acid co-treated with dorsomorphin co-treated with 4-(5-benzo(1,3)dioxol-5-yl-4-pyridin-2-yl-1H-imidazol-2-yl)benzamide] results in decreased expression of GPALPP1 mRNA (PMID 27188386)
- [NOG protein co-treated with mercuric bromide co-treated with dorsomorphin co-treated with 4-(5-benzo(1,3)dioxol-5-yl-4-pyridin-2-yl-1H-imidazol-2-yl)benzamide] results in increased expression of GPAT3 mRNA (PMID 27188386)
- [NOG protein co-treated with p-Chloromercuribenzoic Acid co-treated with dorsomorphin co-treated with 4-(5-benzo(1,3)dioxol-5-yl-4-pyridin-2-yl-1H-imidazol-2-yl)benzamide] results in increased expression of GPAT3 mRNA (PMID 27188386)
- [NOG protein co-treated with Phenylmercuric Acetate co-treated with dorsomorphin co-treated with 4-(5-benzo(1,3)dioxol-5-yl-4-pyridin-2-yl-1H-imidazol-2-yl)benzamide] results in increased expression of GPAT3 mRNA (PMID 27188386)
- [NOG protein co-treated with entinostat co-treated with dorsomorphin co-treated with 4-(5-benzo(1,3)dioxol-5-yl-4-pyridin-2-yl-1H-imidazol-2-yl)benzamide] results in decreased expression of GPATCH2 mRNA (PMID 27188386)
- [NOG protein co-treated with Phenylmercuric Acetate co-treated with dorsomorphin co-treated with 4-(5-benzo(1,3)dioxol-5-yl-4-pyridin-2-yl-1H-imidazol-2-yl)benzamide] affects the expression of GPATCH2 mRNA (PMID 27188386)
- [NOG protein co-treated with trichostatin A co-treated with dorsomorphin co-treated with 4-(5-benzo(1,3)dioxol-5-yl-4-pyridin-2-yl-1H-imidazol-2-yl)benzamide] results in decreased expression of GPATCH2 mRNA (PMID 27188386)
- [NOG protein co-treated with trichostatin A co-treated with dorsomorphin co-treated with 4-(5-benzo(1,3)dioxol-5-yl-4-pyridin-2-yl-1H-imidazol-2-yl)benzamide] results in increased expression of GPATCH2L mRNA (PMID 27188386)
- [NOG protein co-treated with trichostatin A co-treated with dorsomorphin co-treated with 4-(5-benzo(1,3)dioxol-5-yl-4-pyridin-2-yl-1H-imidazol-2-yl)benzamide] results in increased expression of GPATCH4 mRNA (PMID 27188386)
- [NOG protein co-treated with Valproic Acid co-treated with dorsomorphin co-treated with 4-(5-benzo(1,3)dioxol-5-yl-4-pyridin-2-yl-1H-imidazol-2-yl)benzamide] results in increased expression of GPATCH4 mRNA (PMID 27188386)
- [NOG protein co-treated with Phenylmercuric Acetate co-treated with dorsomorphin co-treated with 4-(5-benzo(1,3)dioxol-5-yl-4-pyridin-2-yl-1H-imidazol-2-yl)benzamide] results in decreased expression of GPC2 mRNA (PMID 27188386)
- [NOG protein co-treated with entinostat co-treated with dorsomorphin co-treated with 4-(5-benzo(1,3)dioxol-5-yl-4-pyridin-2-yl-1H-imidazol-2-yl)benzamide] results in decreased expression of GPC3 mRNA (PMID 27188386)
- [NOG protein co-treated with Panobinostat co-treated with dorsomorphin co-treated with 4-(5-benzo(1,3)dioxol-5-yl-4-pyridin-2-yl-1H-imidazol-2-yl)benzamide] results in decreased expression of GPC3 mRNA (PMID 27188386)
- [NOG protein co-treated with Phenylmercuric Acetate co-treated with dorsomorphin co-treated with 4-(5-benzo(1,3)dioxol-5-yl-4-pyridin-2-yl-1H-imidazol-2-yl)benzamide] results in decreased expression of GPC3 mRNA (PMID 27188386)
- [NOG protein co-treated with trichostatin A co-treated with dorsomorphin co-treated with 4-(5-benzo(1,3)dioxol-5-yl-4-pyridin-2-yl-1H-imidazol-2-yl)benzamide] results in decreased expression of GPC3 mRNA (PMID 27188386)
- [NOG protein co-treated with Valproic Acid co-treated with dorsomorphin co-treated with 4-(5-benzo(1,3)dioxol-5-yl-4-pyridin-2-yl-1H-imidazol-2-yl)benzamide] results in decreased expression of GPC3 mRNA (PMID 27188386)
- [NOG protein co-treated with Vorinostat co-treated with dorsomorphin co-treated with 4-(5-benzo(1,3)dioxol-5-yl-4-pyridin-2-yl-1H-imidazol-2-yl)benzamide] results in decreased expression of GPC3 mRNA (PMID 27188386)
- [NOG protein co-treated with methylmercuric chloride co-treated with dorsomorphin co-treated with 4-(5-benzo(1,3)dioxol-5-yl-4-pyridin-2-yl-1H-imidazol-2-yl)benzamide] results in increased expression of GPC4 mRNA (PMID 27188386)
- [NOG protein co-treated with Panobinostat co-treated with dorsomorphin co-treated with 4-(5-benzo(1,3)dioxol-5-yl-4-pyridin-2-yl-1H-imidazol-2-yl)benzamide] results in decreased expression of GPC4 mRNA (PMID 27188386)
- [NOG protein co-treated with Phenylmercuric Acetate co-treated with dorsomorphin co-treated with 4-(5-benzo(1,3)dioxol-5-yl-4-pyridin-2-yl-1H-imidazol-2-yl)benzamide] results in increased expression of GPC4 mRNA (PMID 27188386)
- [NOG protein co-treated with trichostatin A co-treated with dorsomorphin co-treated with 4-(5-benzo(1,3)dioxol-5-yl-4-pyridin-2-yl-1H-imidazol-2-yl)benzamide] results in decreased expression of GPC4 mRNA (PMID 27188386)
- [NOG protein co-treated with Valproic Acid co-treated with dorsomorphin co-treated with 4-(5-benzo(1,3)dioxol-5-yl-4-pyridin-2-yl-1H-imidazol-2-yl)benzamide] results in increased expression of GPC5 mRNA (PMID 27188386)
- [NOG protein co-treated with belinostat co-treated with dorsomorphin co-treated with 4-(5-benzo(1,3)dioxol-5-yl-4-pyridin-2-yl-1H-imidazol-2-yl)benzamide] results in decreased expression of GPC6 mRNA (PMID 27188386)
- [NOG protein co-treated with entinostat co-treated with dorsomorphin co-treated with 4-(5-benzo(1,3)dioxol-5-yl-4-pyridin-2-yl-1H-imidazol-2-yl)benzamide] results in decreased expression of GPC6 mRNA (PMID 27188386)
- [NOG protein co-treated with Panobinostat co-treated with dorsomorphin co-treated with 4-(5-benzo(1,3)dioxol-5-yl-4-pyridin-2-yl-1H-imidazol-2-yl)benzamide] results in decreased expression of GPC6 mRNA (PMID 27188386)
- [NOG protein co-treated with trichostatin A co-treated with dorsomorphin co-treated with 4-(5-benzo(1,3)dioxol-5-yl-4-pyridin-2-yl-1H-imidazol-2-yl)benzamide] results in decreased expression of GPC6 mRNA (PMID 27188386)
- [NOG protein co-treated with Valproic Acid co-treated with dorsomorphin co-treated with 4-(5-benzo(1,3)dioxol-5-yl-4-pyridin-2-yl-1H-imidazol-2-yl)benzamide] results in decreased expression of GPC6 mRNA (PMID 27188386)
- [NOG protein co-treated with Phenylmercuric Acetate co-treated with dorsomorphin co-treated with 4-(5-benzo(1,3)dioxol-5-yl-4-pyridin-2-yl-1H-imidazol-2-yl)benzamide] results in decreased expression of GPCPD1 mRNA (PMID 27188386)
- [NOG protein co-treated with entinostat co-treated with dorsomorphin co-treated with 4-(5-benzo(1,3)dioxol-5-yl-4-pyridin-2-yl-1H-imidazol-2-yl)benzamide] results in increased expression of GPD1L mRNA (PMID 27188386)
- [NOG protein co-treated with Panobinostat co-treated with dorsomorphin co-treated with 4-(5-benzo(1,3)dioxol-5-yl-4-pyridin-2-yl-1H-imidazol-2-yl)benzamide] results in increased expression of GPD1L mRNA (PMID 27188386)
- [NOG protein co-treated with Phenylmercuric Acetate co-treated with dorsomorphin co-treated with 4-(5-benzo(1,3)dioxol-5-yl-4-pyridin-2-yl-1H-imidazol-2-yl)benzamide] results in increased expression of GPD1L mRNA (PMID 27188386)
- [NOG protein co-treated with trichostatin A co-treated with dorsomorphin co-treated with 4-(5-benzo(1,3)dioxol-5-yl-4-pyridin-2-yl-1H-imidazol-2-yl)benzamide] results in increased expression of GPD1L mRNA (PMID 27188386)
- [NOG protein co-treated with Valproic Acid co-treated with dorsomorphin co-treated with 4-(5-benzo(1,3)dioxol-5-yl-4-pyridin-2-yl-1H-imidazol-2-yl)benzamide] results in increased expression of GPD1L mRNA (PMID 27188386)
- [NOG protein co-treated with Vorinostat co-treated with dorsomorphin co-treated with 4-(5-benzo(1,3)dioxol-5-yl-4-pyridin-2-yl-1H-imidazol-2-yl)benzamide] results in increased expression of GPD1L mRNA (PMID 27188386)
- [NOG protein co-treated with entinostat co-treated with dorsomorphin co-treated with 4-(5-benzo(1,3)dioxol-5-yl-4-pyridin-2-yl-1H-imidazol-2-yl)benzamide] results in increased expression of GPHA2 mRNA (PMID 27188386)
- [NOG protein co-treated with Valproic Acid co-treated with dorsomorphin co-treated with 4-(5-benzo(1,3)dioxol-5-yl-4-pyridin-2-yl-1H-imidazol-2-yl)benzamide] results in decreased expression of GPLD1 mRNA (PMID 27188386)
- [NOG protein co-treated with entinostat co-treated with dorsomorphin co-treated with 4-(5-benzo(1,3)dioxol-5-yl-4-pyridin-2-yl-1H-imidazol-2-yl)benzamide] results in increased expression of GPM6A mRNA (PMID 27188386)
- [NOG protein co-treated with Phenylmercuric Acetate co-treated with dorsomorphin co-treated with 4-(5-benzo(1,3)dioxol-5-yl-4-pyridin-2-yl-1H-imidazol-2-yl)benzamide] results in increased expression of GPM6A mRNA (PMID 27188386)
- [NOG protein co-treated with trichostatin A co-treated with dorsomorphin co-treated with 4-(5-benzo(1,3)dioxol-5-yl-4-pyridin-2-yl-1H-imidazol-2-yl)benzamide] results in increased expression of GPM6A mRNA (PMID 27188386)
- [NOG protein co-treated with Valproic Acid co-treated with dorsomorphin co-treated with 4-(5-benzo(1,3)dioxol-5-yl-4-pyridin-2-yl-1H-imidazol-2-yl)benzamide] results in increased expression of GPM6A mRNA (PMID 27188386)
- [NOG protein co-treated with entinostat co-treated with dorsomorphin co-treated with 4-(5-benzo(1,3)dioxol-5-yl-4-pyridin-2-yl-1H-imidazol-2-yl)benzamide] results in increased expression of GPM6B mRNA (PMID 27188386)
- [NOG protein co-treated with mercuric bromide co-treated with dorsomorphin co-treated with 4-(5-benzo(1,3)dioxol-5-yl-4-pyridin-2-yl-1H-imidazol-2-yl)benzamide] results in decreased expression of GPM6B mRNA (PMID 27188386)
- [NOG protein co-treated with p-Chloromercuribenzoic Acid co-treated with dorsomorphin co-treated with 4-(5-benzo(1,3)dioxol-5-yl-4-pyridin-2-yl-1H-imidazol-2-yl)benzamide] results in decreased expression of GPM6B mRNA (PMID 27188386)
- [NOG protein co-treated with Phenylmercuric Acetate co-treated with dorsomorphin co-treated with 4-(5-benzo(1,3)dioxol-5-yl-4-pyridin-2-yl-1H-imidazol-2-yl)benzamide] results in decreased expression of GPM6B mRNA (PMID 27188386)
- [NOG protein co-treated with trichostatin A co-treated with dorsomorphin co-treated with 4-(5-benzo(1,3)dioxol-5-yl-4-pyridin-2-yl-1H-imidazol-2-yl)benzamide] results in increased expression of GPM6B mRNA (PMID 27188386)
- [NOG protein co-treated with Valproic Acid co-treated with dorsomorphin co-treated with 4-(5-benzo(1,3)dioxol-5-yl-4-pyridin-2-yl-1H-imidazol-2-yl)benzamide] results in increased expression of GPM6B mRNA (PMID 27188386)
- [NOG protein co-treated with mercuric bromide co-treated with dorsomorphin co-treated with 4-(5-benzo(1,3)dioxol-5-yl-4-pyridin-2-yl-1H-imidazol-2-yl)benzamide] results in increased expression of GPNMB mRNA (PMID 27188386)
- [NOG protein co-treated with p-Chloromercuribenzoic Acid co-treated with dorsomorphin co-treated with 4-(5-benzo(1,3)dioxol-5-yl-4-pyridin-2-yl-1H-imidazol-2-yl)benzamide] results in increased expression of GPNMB mRNA (PMID 27188386)
- [NOG protein co-treated with Phenylmercuric Acetate co-treated with dorsomorphin co-treated with 4-(5-benzo(1,3)dioxol-5-yl-4-pyridin-2-yl-1H-imidazol-2-yl)benzamide] results in increased expression of GPNMB mRNA (PMID 27188386)
- [NOG protein co-treated with Phenylmercuric Acetate co-treated with dorsomorphin co-treated with 4-(5-benzo(1,3)dioxol-5-yl-4-pyridin-2-yl-1H-imidazol-2-yl)benzamide] results in increased expression of GPR137B mRNA (PMID 27188386)
- [NOG protein co-treated with entinostat co-treated with dorsomorphin co-treated with 4-(5-benzo(1,3)dioxol-5-yl-4-pyridin-2-yl-1H-imidazol-2-yl)benzamide] results in increased expression of GPR143 mRNA (PMID 27188386)
- [NOG protein co-treated with mercuric bromide co-treated with dorsomorphin co-treated with 4-(5-benzo(1,3)dioxol-5-yl-4-pyridin-2-yl-1H-imidazol-2-yl)benzamide] results in decreased expression of GPR153 mRNA (PMID 27188386)
- [NOG protein co-treated with Phenylmercuric Acetate co-treated with dorsomorphin co-treated with 4-(5-benzo(1,3)dioxol-5-yl-4-pyridin-2-yl-1H-imidazol-2-yl)benzamide] results in decreased expression of GPR153 mRNA (PMID 27188386)
- [NOG protein co-treated with trichostatin A co-treated with dorsomorphin co-treated with 4-(5-benzo(1,3)dioxol-5-yl-4-pyridin-2-yl-1H-imidazol-2-yl)benzamide] results in decreased expression of GPR153 mRNA (PMID 27188386)
- [NOG protein co-treated with Valproic Acid co-treated with dorsomorphin co-treated with 4-(5-benzo(1,3)dioxol-5-yl-4-pyridin-2-yl-1H-imidazol-2-yl)benzamide] results in decreased expression of GPR153 mRNA (PMID 27188386)
- [NOG protein co-treated with Phenylmercuric Acetate co-treated with dorsomorphin co-treated with 4-(5-benzo(1,3)dioxol-5-yl-4-pyridin-2-yl-1H-imidazol-2-yl)benzamide] results in increased expression of GPR155 mRNA (PMID 27188386)
- [NOG protein co-treated with Valproic Acid co-treated with dorsomorphin co-treated with 4-(5-benzo(1,3)dioxol-5-yl-4-pyridin-2-yl-1H-imidazol-2-yl)benzamide] results in increased expression of GPR155 mRNA (PMID 27188386)
- [NOG protein co-treated with Valproic Acid co-treated with dorsomorphin co-treated with 4-(5-benzo(1,3)dioxol-5-yl-4-pyridin-2-yl-1H-imidazol-2-yl)benzamide] results in increased expression of GPR158 mRNA (PMID 27188386)
- [NOG protein co-treated with entinostat co-treated with dorsomorphin co-treated with 4-(5-benzo(1,3)dioxol-5-yl-4-pyridin-2-yl-1H-imidazol-2-yl)benzamide] results in increased expression of GPR160 mRNA (PMID 27188386)
- [NOG protein co-treated with Valproic Acid co-treated with dorsomorphin co-treated with 4-(5-benzo(1,3)dioxol-5-yl-4-pyridin-2-yl-1H-imidazol-2-yl)benzamide] results in increased expression of GPR160 mRNA (PMID 27188386)
- [NOG protein co-treated with entinostat co-treated with dorsomorphin co-treated with 4-(5-benzo(1,3)dioxol-5-yl-4-pyridin-2-yl-1H-imidazol-2-yl)benzamide] results in decreased expression of GPR161 mRNA (PMID 27188386)
- [NOG protein co-treated with trichostatin A co-treated with dorsomorphin co-treated with 4-(5-benzo(1,3)dioxol-5-yl-4-pyridin-2-yl-1H-imidazol-2-yl)benzamide] results in decreased expression of GPR161 mRNA (PMID 27188386)
- [NOG protein co-treated with entinostat co-treated with dorsomorphin co-treated with 4-(5-benzo(1,3)dioxol-5-yl-4-pyridin-2-yl-1H-imidazol-2-yl)benzamide] results in decreased expression of GPR173 mRNA (PMID 27188386)
- [NOG protein co-treated with Panobinostat co-treated with dorsomorphin co-treated with 4-(5-benzo(1,3)dioxol-5-yl-4-pyridin-2-yl-1H-imidazol-2-yl)benzamide] results in decreased expression of GPR173 mRNA (PMID 27188386)
- [NOG protein co-treated with Phenylmercuric Acetate co-treated with dorsomorphin co-treated with 4-(5-benzo(1,3)dioxol-5-yl-4-pyridin-2-yl-1H-imidazol-2-yl)benzamide] results in decreased expression of GPR173 mRNA (PMID 27188386)
- [NOG protein co-treated with Phenylmercuric Acetate co-treated with dorsomorphin co-treated with 4-(5-benzo(1,3)dioxol-5-yl-4-pyridin-2-yl-1H-imidazol-2-yl)benzamide] results in decreased expression of GPR176 mRNA (PMID 27188386)
- [NOG protein co-treated with Phenylmercuric Acetate co-treated with dorsomorphin co-treated with 4-(5-benzo(1,3)dioxol-5-yl-4-pyridin-2-yl-1H-imidazol-2-yl)benzamide] results in decreased expression of GPR180 mRNA (PMID 27188386)
- [NOG protein co-treated with Phenylmercuric Acetate co-treated with dorsomorphin co-treated with 4-(5-benzo(1,3)dioxol-5-yl-4-pyridin-2-yl-1H-imidazol-2-yl)benzamide] results in decreased expression of GPR19 mRNA (PMID 27188386)
- [NOG protein co-treated with trichostatin A co-treated with dorsomorphin co-treated with 4-(5-benzo(1,3)dioxol-5-yl-4-pyridin-2-yl-1H-imidazol-2-yl)benzamide] results in decreased expression of GPR19 mRNA (PMID 27188386)
- [NOG protein co-treated with mercuric bromide co-treated with dorsomorphin co-treated with 4-(5-benzo(1,3)dioxol-5-yl-4-pyridin-2-yl-1H-imidazol-2-yl)benzamide] results in decreased expression of GPR27 mRNA (PMID 27188386)
- [NOG protein co-treated with Panobinostat co-treated with dorsomorphin co-treated with 4-(5-benzo(1,3)dioxol-5-yl-4-pyridin-2-yl-1H-imidazol-2-yl)benzamide] results in decreased expression of GPR27 mRNA (PMID 27188386)
- [NOG protein co-treated with Phenylmercuric Acetate co-treated with dorsomorphin co-treated with 4-(5-benzo(1,3)dioxol-5-yl-4-pyridin-2-yl-1H-imidazol-2-yl)benzamide] results in decreased expression of GPR27 mRNA (PMID 27188386)
- [NOG protein co-treated with trichostatin A co-treated with dorsomorphin co-treated with 4-(5-benzo(1,3)dioxol-5-yl-4-pyridin-2-yl-1H-imidazol-2-yl)benzamide] results in decreased expression of GPR27 mRNA (PMID 27188386)
- [NOG protein co-treated with Valproic Acid co-treated with dorsomorphin co-treated with 4-(5-benzo(1,3)dioxol-5-yl-4-pyridin-2-yl-1H-imidazol-2-yl)benzamide] results in decreased expression of GPR27 mRNA (PMID 27188386)
- [NOG protein co-treated with mercuric bromide co-treated with dorsomorphin co-treated with 4-(5-benzo(1,3)dioxol-5-yl-4-pyridin-2-yl-1H-imidazol-2-yl)benzamide] results in increased expression of GPR37 mRNA (PMID 27188386)
- [NOG protein co-treated with Panobinostat co-treated with dorsomorphin co-treated with 4-(5-benzo(1,3)dioxol-5-yl-4-pyridin-2-yl-1H-imidazol-2-yl)benzamide] results in increased expression of GPR37 mRNA (PMID 27188386)
- [NOG protein co-treated with Phenylmercuric Acetate co-treated with dorsomorphin co-treated with 4-(5-benzo(1,3)dioxol-5-yl-4-pyridin-2-yl-1H-imidazol-2-yl)benzamide] results in increased expression of GPR37 mRNA (PMID 27188386)
- [NOG protein co-treated with trichostatin A co-treated with dorsomorphin co-treated with 4-(5-benzo(1,3)dioxol-5-yl-4-pyridin-2-yl-1H-imidazol-2-yl)benzamide] results in increased expression of GPR37 mRNA (PMID 27188386)
- [NOG protein co-treated with Valproic Acid co-treated with dorsomorphin co-treated with 4-(5-benzo(1,3)dioxol-5-yl-4-pyridin-2-yl-1H-imidazol-2-yl)benzamide] results in increased expression of GPR37 mRNA (PMID 27188386)
- [NOG protein co-treated with mercuric bromide co-treated with dorsomorphin co-treated with 4-(5-benzo(1,3)dioxol-5-yl-4-pyridin-2-yl-1H-imidazol-2-yl)benzamide] results in increased expression of GPR39 mRNA (PMID 27188386)
- [NOG protein co-treated with Phenylmercuric Acetate co-treated with dorsomorphin co-treated with 4-(5-benzo(1,3)dioxol-5-yl-4-pyridin-2-yl-1H-imidazol-2-yl)benzamide] results in increased expression of GPR39 mRNA (PMID 27188386)
- [NOG protein co-treated with Phenylmercuric Acetate co-treated with dorsomorphin co-treated with 4-(5-benzo(1,3)dioxol-5-yl-4-pyridin-2-yl-1H-imidazol-2-yl)benzamide] results in decreased expression of GPR63 mRNA (PMID 27188386)
- [NOG protein co-treated with Valproic Acid co-treated with dorsomorphin co-treated with 4-(5-benzo(1,3)dioxol-5-yl-4-pyridin-2-yl-1H-imidazol-2-yl)benzamide] results in increased expression of GPR85 mRNA (PMID 27188386)
- [NOG protein co-treated with mercuric bromide co-treated with dorsomorphin co-treated with 4-(5-benzo(1,3)dioxol-5-yl-4-pyridin-2-yl-1H-imidazol-2-yl)benzamide] results in increased expression of GPR87 mRNA (PMID 27188386)
- [NOG protein co-treated with Phenylmercuric Acetate co-treated with dorsomorphin co-treated with 4-(5-benzo(1,3)dioxol-5-yl-4-pyridin-2-yl-1H-imidazol-2-yl)benzamide] results in increased expression of GPR87 mRNA (PMID 27188386)
- [NOG protein co-treated with Phenylmercuric Acetate co-treated with dorsomorphin co-treated with 4-(5-benzo(1,3)dioxol-5-yl-4-pyridin-2-yl-1H-imidazol-2-yl)benzamide] results in decreased expression of GPRASP1 mRNA (PMID 27188386)
- [NOG protein co-treated with Phenylmercuric Acetate co-treated with dorsomorphin co-treated with 4-(5-benzo(1,3)dioxol-5-yl-4-pyridin-2-yl-1H-imidazol-2-yl)benzamide] results in decreased expression of GPRASP2 mRNA (PMID 27188386)
- [NOG protein co-treated with trichostatin A co-treated with dorsomorphin co-treated with 4-(5-benzo(1,3)dioxol-5-yl-4-pyridin-2-yl-1H-imidazol-2-yl)benzamide] results in decreased expression of GPRASP2 mRNA (PMID 27188386)
